NBAS (neuroblastoma amplified sequence)
Signalling relations curated in SPIKE. Organism: Homo sapiens.

Interacts with: OLFM2 (Y2H) [PMID 16169070]